Receptor: Cap1
Organism: Mus musculus
Protein name: Adenylyl cyclase-associated protein 1

Ligands in cell-cell communication lists:
1. Retn (Resistin): listed by CellChatDB v2, LIANA mouse consensus; RESISTIN signalling; secreted signaling; PMID 30809105